Pathway: selenocysteinyl-tRNA(Sec) biosynthesis
Organism: Anaeromyxobacter sp. (strain K)

Class: Aminoacyl-tRNA biosynthesis

Sub-pathway: L-seryl-tRNA(Sec) from L-serine and tRNA(Sec)
Step 1 of 1: Serine--tRNA ligase, gene serS (AnaeK_3916), UniProt B4UFJ8, EC 6.1.1.11
  tRNA(Ser) + L-serine + ATP = L-seryl-tRNA(Ser) + AMP + diphosphate + H(+) [RHEA:12292]
  tRNA(Sec) + L-serine + ATP = L-seryl-tRNA(Sec) + AMP + diphosphate + H(+) [RHEA:42580]
  Location: Cytoplasm
  Function: Catalyzes the attachment of serine to tRNA(Ser). Is also able to aminoacylate tRNA(Sec) with serine, to form the misacylated tRNA L-seryl-tRNA(Sec), which will be further converted into selenocysteinyl-tRNA(Sec).
  Evidence for the pathway: by sequence model
